Organism: Homo sapiens
Type: enzyme
EC: 3.1.3.95
Location: Cytoplasmic
General function: Involved in phosphatase activity
Specific function: Lipid phosphatase which dephosphorylates phosphatidylinositol 3-monophosphate (PI3P) and phosphatidylinositol 3,5-bisphosphate (PI(3,5)P2). Has also been shown to dephosphorylate phosphotyrosine- and phosphoserine-containing peptides. Negatively regulates EGFR degradation through regulation of EGFR trafficking from the late endosome to the lysosome. Plays a role in vacuolar formation and morphology. Regulates desmin intermediate filament assembly and architecture. Plays a role in mitochondrial morphology and positioning. Required for skeletal muscle maintenance but not for myogenesis.
Domains: GRAM (PF02893), Myotub-related (PF06602)

## Reactions
1-phosphatidyl-1D-myo-inositol 3-phosphate + Water = 1-phosphatidyl-1D-myo-inositol + Phosphate (experimental data)
reaction R03330 (experimental data)
1-Phosphatidyl-1D-myo-inositol 3-phosphate + Water = 1-Phosphatidyl-D-myo-inositol + Phosphate (experimental data; R03363)
1-Phosphatidyl-1D-myo-inositol 3,4-bisphosphate + Water = 1-Phosphatidyl-1D-myo-inositol 4-phosphate + Phosphate (experimental data; R06875)

## Associated metabolites
Phosphate; Water; D-myo-Inositol 1,3-bisphosphate; myo-Inositol 6-phosphate; PI(3,5)P2

## Pathways
Inositol phosphate metabolism (map00562); Phosphatidylinositol signaling system (map04070)

## Gene Ontology
Biological process: regulation of vacuole organization; small molecule metabolic process; peptidyl-tyrosine dephosphorylation; phosphatidylinositol biosynthetic process; mitochondrion morphogenesis; protein transport; phosphatidylinositol dephosphorylation; endosome to lysosome transport; intermediate filament organization; mitochondrion distribution
Cellular component: filopodium; ruffle; late endosome; plasma membrane; cytosol
Function: hydrolase activity; catalytic activity; hydrolase activity, acting on ester bonds; phosphoprotein phosphatase activity; protein tyrosine phosphatase activity; phosphatase activity; phosphoric ester hydrolase activity
Molecular function: protein tyrosine phosphatase activity; phosphoprotein phosphatase activity; phosphatidylinositol-3-phosphatase activity; phosphatidylinositol-3,5-bisphosphate 3-phosphatase activity; phosphatidylinositol binding; intermediate filament binding
Process: metabolic process; cellular metabolic process; phosphorus metabolic process; phosphate metabolic process; dephosphorylation

## References
PMID 15489334, PMID 18669648, PMID 19690332, PMID 18088087, PMID 15772651, PMID 16964243, PMID 8640223, PMID 9781038, PMID 10790201, PMID 9285787, PMID 9305655, PMID 9829274, PMID 10466421, PMID 10502779, PMID 10063835, PMID 11793470, PMID 12031625, PMID 12859411, PMID 12522554

Protein: Myotubularin (gene MTM1, UniProt Q13496, HMDBP02745, locus Xq28)